(E)-alpha-Bisabolene (cpd20996) in ModelSEED biochemistry

formula C15H24, charge 0, mass 204.0; SMILES CC(C)=CC/C=C(\C)C1CC=C(C)CC1; InChIKey YHBUQBJHSRGZNF-VGOFMYFVSA-N

Synonyms: (9E)-bisabola-4,7(11),9-triene; 4-[(1E)-1,5-dimethylhexa-1,4-dien-1-yl]-1-methylcyclohexene; bisabolane; trans-alpha-bisabolene

KEGG C19749; MetaCyc CPD-8738; ChEBI 49242

Formed in:
- Farnesyldiphosphate => PPi + (E)-alpha-Bisabolene (rxn39895, EC 4.2.3.38)
- (2Z,6Z)-Farnesyl diphosphate => PPi + (E)-alpha-Bisabolene (rxn56533)
- (2Z,6E)-Farnesyl diphosphate => PPi + (E)-alpha-Bisabolene (rxn56606)